AP4M1: pathway-derived functional interactions
Reactome functional interaction network. Organism: Homo sapiens.

AP4M1 is functionally linked, without direction, to [same complex, shared input] APP.
AP4M1 is functionally linked, without direction, to [same complex] AP4B1, AP4E1, AP4S1.